Ortholog: N-acetylmuramoyl-L-alanine amidase
KEGG ortholog K11066
Symbol: amiD
EC: 3.5.1.28

Functional classification
* KEGG Orthology (KO) > Brite Hierarchies > Protein families: metabolism > Peptidoglycan biosynthesis and degradation proteins
* Enzymes > 3. Hydrolases > 3.5  Acting on carbon-nitrogen bonds, other than peptide bonds > 3.5.1  In linear amides > 3.5.1.28  N-acetylmuramoyl-L-alanine amidase
* Peptidoglycan biosynthesis and degradation proteins > Peptidoglycan biosynthesis and degradation > Amidase

Genes in model organisms
* Escherichia coli K-12 MG1655: amiD
* Pseudomonas aeruginosa PAO1: ampDh3, ampDh2

Cross-references
* COG: COG3023
* GO: 0008745

References
* Pennartz A et al. Substrate-induced inactivation of the Escherichia coli AmiD N-acetylmuramoyl-L-alanine amidase highlights a new strategy to inhibit this class of enzyme. Antimicrob Agents Chemother 53:2991-7 (2009) PMID:19237650
